A KEGG reference pathway (all organisms)

[Interactions and regulation]
SP1 binds ZBTB17.
CEBPA induces expression of PER2.
LYL1 binds TCF3.
SPI1 induces expression of CD14, ITGAM and FCGR1A.
RXRA/RXRB/RXRG binds NR1C3.
SIN3A binds NCOR1.
NFKBIZ binds NFKB1/RELA.

[Orthologs on the map]
15-hydroxyprostaglandin dehydrogenase (NAD) (HPGD, K00069) [EC 1.1.1.141]: human HPGD
glycoprotein 6-alpha-L-fucosyltransferase (FUT8, K00717) [EC 2.4.1.68]: human FUT8
leukocyte elastase (ELANE, K01327) [EC 3.4.21.37]: human ELANE
tissue plasminogen activator (PLAT, K01343) [EC 3.4.21.68]: human PLAT
urokinase plasminogen activator (PLAU, K01348) [EC 3.4.21.73]: human PLAU
granzyme B (GZMB, K01353) [EC 3.4.21.79]: human GZMB
matrix metalloproteinase-3 (stromelysin 1, progelatinase) (MMP3, K01394) [EC 3.4.24.17]: human MMP3
matrix metalloproteinase-9 (gelatinase B) (MMP9, K01403) [EC 3.4.24.35]: human MMP9
wingless-type MMTV integration site family, member 16 (WNT16, K01558): human WNT16
apoptosis regulator BAX (BAX, K02159): human BAX
hematopoietic Bcl-2-related protein A1 (BCL2A1, K02162): human BCL2A1
cyclin-dependent kinase 9 (CDK9, K02211) [EC 2.7.11.22, 2.7.11.23]: human CDK9
nuclear factor NF-kappa-B p105 subunit (NFKB1, K02580): human NFKB1
tumor necrosis factor receptor superfamily member 16 (NGFR, TNFRSF16, K02583): human NGFR
period circadian protein 2 (PER2, K02633): human PER2
tumor necrosis factor receptor superfamily member 5 (TNFRSF5, CD40, K03160): human CD40
TNF receptor-associated factor 1 (TRAF1, K03172): human TRAF1
neurotrophic tyrosine kinase receptor type 1 (NTRK1, TRKA, K03176) [EC 2.7.10.1]: human NTRK1
ETS translocation variant 6/7 (ETV6_7, yan, K03211): human ETV6, ETV7
DNA polymerase kappa (POLK, K03511) [EC 2.7.7.7]: human POLK
platelet-derived growth factor subunit A (PDGFA, K04359): human PDGFA, PDGFB
ETS domain-containing protein Elk-4 (ELK4, SAP1, K04376): human ELK4
Myc proto-oncogene protein (MYC, K04377): human MYC
interleukin 1 receptor type II (IL1R2, CD121b, K04387): human IL1R2
TGF-beta receptor type-2 (TGFBR2, K04388) [EC 2.7.11.30]: human TGFBR2
monocyte differentiation antigen CD14 (CD14, K04391): human CD14
growth arrest and DNA-damage-inducible protein (GADD45, K04402): human GADD45G, GADD45A, GADD45B
tumor protein p53 (TP53, P53, K04451): human TP53
DNA damage-inducible transcript 3 (DDIT3, CHOP, K04452): human DDIT3
Max protein (MAX, K04453): human MAX
MADS-box transcription enhancer factor 2C (MEF2C, K04454): human MEF2C
Bcl-2-like 1 (apoptosis regulator Bcl-X) (BCL2L1, bcl-xL, K04570): human BCL2L1
nuclear receptor co-repressor 1 (NCOR1, N-CoR, K04650): human NCOR1
mothers against decapentaplegic homolog 1 (SMAD1, K04676): human SMAD1
transcription factor Sp1 (SP1, K04684): human SP1
serine-protein kinase ATM (ATM, TEL1, K04728) [EC 2.7.11.1]: human ATM; budding yeast TEL1
transcription factor p65 (RELA, K04735): human RELA
interleukin 3 (IL3, K04736): human IL3
interleukin 2 receptor beta (IL2RB, CD122, K05069): human IL2RB
insulin-like growth factor 1 receptor (IGF1R, CD221, K05087) [EC 2.7.10.1]: human IGF1R
macrophage colony-stimulating factor 1 receptor (CSF1R, FMS, K05090) [EC 2.7.10.1]: human CSF1R
fms-related tyrosine kinase 3 (FLT3, FLK2, K05092) [EC 2.7.10.1]: human FLT3
FMS-like tyrosine kinase 1 (FLT1, VEGFR1, K05096) [EC 2.7.10.1]: human FLT1
proto-oncogene tyrosine-protein kinase Met (MET, HGFR, K05099) [EC 2.7.10.1]: human MET
glutamate receptor 3 (GRIA3, K05199): human GRIA3
defensin, alpha (DEFA, K05230): human DEFA1, DEFA3, DEFA4, DEFA5, DEFA6, DEFA1B
interleukin 6 (IL6, K05405): human IL6
CD86 antigen (CD86, K05413): human CD86
granulocyte-macrophage colony-stimulating factor (CSF2, GMCSF, K05427): human CSF2
insulin-like growth factor 1 (IGF1, K05459): human IGF1
focal adhesion kinase 1 (PTK2, FAK, K05725) [EC 2.7.10.2]: human PTK2
pre T-cell antigen receptor alpha (PTCRA, K06056): human PTCRA
histone deacetylase 1/2 (HDAC1_2, K06067) [EC 3.5.1.98]: human HDAC1, HDAC2; budding yeast RPD3
integrin alpha M (ITGAM, CD11b, K06461): human ITGAM
high affinity immunoglobulin gamma Fc receptor I (FCGR1A, CD64, K06498): human FCGR1A
prominin 1 (PROM1, CD133, K06532): human PROM1
tetraspanin-7 (TSPAN7, TM4SF2, K06571): human TSPAN7
integrin beta 7 (ITGB7, K06590): human ITGB7
cyclin-dependent kinase inhibitor 2C (CDKN2C, P18, K06622): human CDKN2C
cyclin-dependent kinase inhibitor 1B (CDKN1B, P27, K06624): human CDKN1B
cyclin-dependent kinase inhibitor 1A (CDKN1A, P21, K06625): human CDKN1A
cyclin-A (CCNA, K06627): human CCNA2, CCNA1
E3 ubiquitin-protein ligase Mdm2 (MDM2, K06643) [EC 2.3.2.27]: human MDM2
immunoglobulin heavy chain (IGH, K06856): human IGH
forkhead box protein O1 (FOXO1, K07201): human FOXO1
homeobox protein HEX (HHEX, HEX, K08024): human HHEX
runt-related transcription factor 1 (RUNX1, AML1, K08367): human RUNX1
retinoid X receptor alpha (RXRA, NR2B1, K08524): human RXRA
retinoid X receptor beta (RXRB, NR2B2, K08525): human RXRB
retinoid X receptor gamma (RXRG, NR2B3, K08526): human RXRG
retinoic acid receptor alpha (RARA, NR1B1, K08527): human RARA
peroxisome proliferator-activated receptor gamma (NR1C3, PPARG, K08530): human PPARG
nuclear receptor subfamily 4 group A member 3 (NR4A3, NOR1, K08559): human NR4A3
cyclin-dependent kinase 14 (CDK14, PFTK1, K08821) [EC 2.7.11.22]: human CDK14
BMP2 inducible kinase (BMP2K, BIKE, K08854) [EC 2.7.11.1]: human BMP2K
transcription factor Maf (CMAF, MAF, K09035): human MAF
activating transcription factor 1 (ATF1, K09053): human ATF1
CCAAT/enhancer binding protein (C/EBP), alpha (CEBPA, K09055): human CEBPA
transcription factor E2-alpha (TCF3, K09063): human TCF3
transcription factor E3 (TFE3, K09105): human TFE3
N-myc proto-oncogene protein (NMYC, MYCN, K09109): human MYCN
[histone H3]-lysine4 N-trimethyltransferase MLL1 (MLL1, K09186) [EC 2.1.1.354]: human KMT2A
Wilms tumor protein 1 (WT1, K09234): human WT1
c-Rel proto-oncogene protein (REL, K09254): human REL
runt-related transcription factor 2 (RUNX2, AML3, K09278): human RUNX2
high mobility group AT-hook protein 2 (HMGA2, K09283): human HMGA2
paired box protein 8 (PAX8, K09293): human PAX8
zinc finger homeobox protein 1 (ZEB1, K09299): human ZEB1
T-cell leukemia homeobox protein 1 (TLX1, HOX11, K09340): human TLX1
pre-B-cell leukemia transcription factor 1 (PBX1, K09355): human PBX1
paired box protein 3/7 (PAX3_7, K09381): human PAX3, PAX7
paired box protein 5 (PAX5, K09383): human PAX5
ets translocation variant 1 (ETV1, K09431): human ETV1
transcriptional regulator ERG (ERG, K09435): human ERG
friend leukemia integration 1 transcription factor (FLI1, K09436): human FLI1
ETS oncogene family protein FEV (FEV, K09437): human FEV
transcription factor PU.1 (SPI1, K09438): human SPI1
microphthalmia-associated transcription factor (MITF, K09455): human MITF
transmembrane protease serine 2 (TMPRSS2, K09633) [EC 3.4.21.122]: human TMPRSS2
interleukin 8 (IL8, CXCL8, K10030): human CXCL8
CCAAT/enhancer binding protein (C/EBP), beta (CEBPB, K10048): human CEBPB
CCAAT/enhancer binding protein (C/EBP), epsilon (CEBPE, K10051): human CEBPE
CBFA2/RNUX1 translocation partner 1 (RUNX1T1, CBFA2T1, K10053): human RUNX1T1
E3 SUMO-protein ligase PML (PML, TRIM19, K10054) [EC 2.3.2.-]: human PML
zinc finger and BTB domain-containing protein 16 (ZBTB16, PLZF, K10055): human ZBTB16
junction plakoglobin (JUP, PG, K10056): human JUP
insulin-like growth factor-binding protein 3 (IGFBP3, K10138): human IGFBP3
DNA damage-binding protein 2 (DDB2, K10140): human DDB2
G1/S-specific cyclin-D2 (CCND2, K10151): human CCND2
zinc finger and BTB domain-containing protein 17 (ZBTB17, MIZ1, K10500): human ZBTB17
T cell receptor alpha chain V region (TRAV, K10784)
T-cell receptor beta chain V region (TRBV, K10785)
myeloperoxidase (MPO, K10789) [EC 1.11.2.2]: human MPO
histone H3 (H3, K11253): human H3C14, H3-3A, H3-3B, H3C15, H3Y2, H3Y1, H3-5, H3-7, H3C13, H3-4, H3C1, H3C4, H3C3, H3C6, H3C11, H3C8, H3C12, H3C10, H3C2, H3C7; budding yeast HHT1, HHT2
transcription initiation protein SPT3 (SUPT3H, SPT3, K11313): human SUPT3H; budding yeast SPT3
[histone H3]-lysine36 N-dimethyltransferase NSD2 (WHSC1, MMSET, K11424) [EC 2.1.1.357]: human NSD2
[histone H3]-lysine79 N-trimethyltransferase (DOT1L, DOT1, K11427) [EC 2.1.1.360]: human DOT1L; budding yeast DOT1
lysine-specific demethylase 6A (UTX, KDM6A, K11447) [EC 1.14.11.68]: human KDM6A
jumonji domain-containing protein 1C (JMJD1C, K11449) [EC 1.14.11.-]: human JMJD1C
polycomb group RING finger protein 4 (PCGF4, BMI1, K11459): human COMMD3-BMI1, BMI1
paired amphipathic helix protein Sin3a (SIN3A, K11644): human SIN3A; budding yeast SIN3
ATP-dependent RNA helicase DDX5/DBP2 (DDX5, DBP2, K12823) [EC 5.6.2.7]: human DDX5; budding yeast DBP2
RNA-binding protein FUS (TLS, FUS, K13098): human FUS
proline-rich protein PRCC (PRCC, K13105): human PRCC
RNA-binding protein EWS (EWSR1, K13209): human EWSR1
Bcl-2 homologous antagonist/killer (BAK, BAK1, K14021): human BAK1
NF-kappa-B inhibitor zeta (NFKBIZ, K14242): human NFKBIZ
transcription initiation factor TFIID subunit 15 (TAF15, NPL3, K14651): human TAF15; budding yeast NPL3
menin (MEN1, MNN1, K14970): human MEN1
AF4/FMR2 family member 1 (AFF1, K15184): human AFF1
YEATS domain-containing protein 1/3 (MLLT1_3, ENL, K15187): human MLLT1, MLLT3
cyclin T (CCNT, K15188): human CCNT1, CCNT2
solute carrier family 45, member 3 (SLC45A3, K15379): human SLC45A3
aryl hydrocarbon receptor nuclear translocator 2 (ARNT2, K15589): human ARNT2
ets translocation variant 4 (ETV4, K15592): human ETV4
ets translocation variant 5 (ETV5, K15593): human ETV5
protein lyl-1 (LYL1, K15604): human LYL1
krueppel-like factor 3 (KLF3, K15605): human KLF3
T-cell leukemia homeobox protein 3 (TLX3, HOX11L2, K15607): human TLX3
pre-B-cell leukemia transcription factor 3 (PBX3, K15610): human PBX3
rhombotin-2 (LMO2, K15612): human LMO2
homeobox protein Meis1 (MEIS1, K15613): human MEIS1
homeobox protein SIX1 (SIX1, K15614): human SIX1
homeobox protein SIX4 (SIX4, K15615): human SIX4
eyes absent homolog 1 (EYA1, K15616) [EC 3.1.3.48]: human EYA1
LIM domain-binding protein 1 (LDB1, K15617): human LDB1
B-cell lymphoma 6 protein (BCL6, K15618): human BCL6
Kunitz-type protease inhibitor 1 (SPINT1, K15619): human SPINT1
BAI1-associated protein 3 (BAIAP3, K15621): human BAIAP3
myeloid leukemia factor 1 (MLF1, K15622): human MLF1
protein SSXT (SS18, SSXT, K15623): human SS18L1, SS18
protein SSX (SSX, K15624): human SSX3, SSX7, SSX4B, SSX1, SSX2, SSX5, SSX4, SSX2B
nuclear protein 1 (NUPR1, COM1, K15626): human NUPR1
tether containing UBX domain for GLUT4 (ASPSCR1, ASPL, K15627): human ASPSCR1
baculoviral IAP repeat-containing protein 2/3 (BIRC2_3, K16060): human BIRC2, BIRC3
homrobox protein Hox-A10 (HOXA10, K17443): human HOXA10
DNA-binding protein inhibitor ID2 (ID2, K17693): human ID2
dual specificity protein phosphatase 6 (DUSP6, K21946) [EC 3.1.3.16, 3.1.3.48]: human DUSP6
homeobox protein Hox-A9 (HOXA9, K21950): human HOXA9
homeobox protein Hox-A11 (HOXA11, K21951): human HOXA11
B-cell lymphoma/leukemia 11B (BCL11B, K22046): human BCL11B

Name of this pathway: Transcriptional misregulation in cancer
KEGG reference pathway map05202
Class: Human Diseases > Cancer: overview

In tumor cells, genes encoding transcription factors (TFs) are often amplified, deleted, rearranged via chromosomal translocation and inversion, or subjected to point mutations that result in a gain- or loss-of- function. In hematopoietic cancers and solid tumors, the translocations and inversions increase or deregulate transcription of the oncogene. Recurrent chromosome translocations generate novel fusion oncoproteins, which are common in myeloid cancers and soft-tissue sarcomas. The fusion proteins have aberrant transcriptional function compared to their wild-type counterparts. These fusion transcription factors alter expression of target genes, and thereby result in a variety of altered cellular properties that contribute to the tumourigenic process.

[Related pathways]
p53 signaling pathway (map04115)
Renal cell carcinoma (map05211)
Prostate cancer (map05215)
Thyroid cancer (map05216)
Acute myeloid leukemia (map05221)

[References]
Alcalay M et al. Common themes in the pathogenesis of acute myeloid leukemia. Oncogene 20:5680-94 (2001) doi:10.1038/sj.onc.1204642
Scandura JM et al. Transcription factor fusions in acute leukemia: variations on a theme. Oncogene 21:3422-44 (2002) doi:10.1038/sj.onc.1205315
Roumier C et al. New mechanisms of AML1 gene alteration in hematological malignancies. Leukemia 17:9-16 (2003) doi:10.1038/sj.leu.2402766
Lutterbach B and Hiebert SW. Role of the transcription factor AML-1 in acute leukemia and hematopoietic differentiation. Gene 245:223-35 (2000) doi:10.1016/S0378-1119(00)00014-7
Koschmieder S et al. Dysregulation of the C/EBPalpha differentiation pathway in human cancer. J Clin Oncol 27:619-28 (2009) doi:10.1200/JCO.2008.17.9812
Johansen LM et al. c-Myc is a critical target for c/EBPalpha in granulopoiesis. Mol Cell Biol 21:3789-806 (2001) doi:10.1128/MCB.21.11.3789-3806.2001
Gery S et al. Transcription profiling of C/EBP targets identifies Per2 as a gene implicated in myeloid leukemia. Blood 106:2827-36 (2005) doi:10.1182/blood-2005-01-0358
Vangala RK et al. The myeloid master regulator transcription factor PU.1 is inactivated by AML1-ETO in t(8;21) myeloid leukemia. Blood 101:270-7 (2003) doi:10.1182/blood-2002-04-1288
Mueller BU et al. Heterozygous PU.1 mutations are associated with acute myeloid leukemia. Blood 100:998-1007 (2002) doi:10.1182/blood.V100.3.998
Jing Y. The PML-RARalpha fusion protein and targeted therapy for acute promyelocytic leukemia. Leuk Lymphoma 45:639-48 (2004) doi:10.1080/10428190310001609933
Muller-Tidow C et al. Translocation products in acute myeloid leukemia activate the Wnt signaling pathway in hematopoietic cells. Mol Cell Biol 24:2890-904 (2004) doi:10.1128/MCB.24.7.2890-2904.2004
Rice KL et al. Comprehensive genomic screens identify a role for PLZF-RARalpha as a positive regulator of cell proliferation via direct regulation of c-MYC. Blood 114:5499-511 (2009) doi:10.1182/blood-2009-03-206524
McWhirter JR et al. Oncogenic homeodomain transcription factor E2A-Pbx1 activates a novel WNT gene in pre-B acute lymphoblastoid leukemia. Proc Natl Acad Sci U S A 96:11464-9 (1999) doi:10.1073/pnas.96.20.11464
Zelent A et al. Role of the TEL-AML1 fusion gene in the molecular pathogenesis of childhood acute lymphoblastic leukaemia. Oncogene 23:4275-83 (2004) doi:10.1038/sj.onc.1207672
Sawinska M and Ladon D. Mechanism, detection and clinical significance of the reciprocal translocation t(12;21)(p12;q22) in the children suffering from acute lymphoblastic leukaemia. Leuk Res 28:35-42 (2004) doi:10.1016/S0145-2126(03)00160-7
Guenther MG et al. Aberrant chromatin at genes encoding stem cell regulators in human mixed-lineage leukemia. Genes Dev 22:3403-8 (2008) doi:10.1101/gad.1741408
Xia ZB et al. The MLL fusion gene, MLL-AF4, regulates cyclin-dependent kinase inhibitor CDKN1B (p27kip1) expression. Proc Natl Acad Sci U S A 102:14028-33 (2005) doi:10.1073/pnas.0506464102
Wang QF et al. MLL fusion proteins preferentially regulate a subset of wild-type MLL target genes in the leukemic genome. Blood 117:6895-905 (2011) doi:10.1182/blood-2010-12-324699
Zeisig BB et al. Hoxa9 and Meis1 are key targets for MLL-ENL-mediated cellular immortalization. Mol Cell Biol 24:617-28 (2004) doi:10.1128/MCB.24.2.617-628.2004
Riz I et al. Role of TLX1 in T-cell acute lymphoblastic leukaemia pathogenesis. Br J Haematol 145:140-3 (2009) doi:10.1111/j.1365-2141.2008.07556.x
Barth TF et al. Gains of 2p involving the REL locus correlate with nuclear c-Rel protein accumulation in neoplastic cells of classical Hodgkin lymphoma. Blood 101:3681-6 (2003) doi:10.1182/blood-2002-08-2577
Hinz M et al. Constitutive NF-kappaB maintains high expression of a characteristic gene network, including CD40, CD86, and a set of antiapoptotic genes in Hodgkin/Reed-Sternberg cells. Blood 97:2798-807 (2001) doi:10.1182/blood.V97.9.2798
Zuzel M and Cawley JC. The biology of hairy cells. Best Pract Res Clin Haematol 16:1-13 (2003) doi:10.1016/S1521-6926(02)00082-8
Hurt EM et al. Overexpression of c-maf is a frequent oncogenic event in multiple myeloma that promotes proliferation and pathological interactions with bone marrow stroma. Cancer Cell 5:191-9 (2004) doi:10.1016/S1535-6108(04)00019-4
Martinez-Garcia E et al. The MMSET histone methyl transferase switches global histone methylation and alters gene expression in t(4;14) multiple myeloma cells. Blood 117:211-20 (2011) doi:10.1182/blood-2010-07-298349
Brito JL et al. MMSET deregulation affects cell cycle progression and adhesion regulons in t(4;14) myeloma plasma cells. Haematologica 94:78-86 (2009) doi:10.3324/haematol.13426
Iida S et al. Chromosomal rearrangement of the PAX-5 locus in lymphoplasmacytic lymphoma with t(9;14)(p13;q32). Leuk Lymphoma 34:25-33 (1999) doi:10.3109/10428199909083377
Ohno H et al. The t(9;14)(p13;q32) translocation in B-cell non-Hodgkin's lymphoma. Leuk Lymphoma 36:435-45 (2000) doi:10.3109/10428190009148390
Prensner JR and Chinnaiyan AM. Oncogenic gene fusions in epithelial carcinomas. Curr Opin Genet Dev 19:82-91 (2009) doi:10.1016/j.gde.2008.11.008
Brenner JC and Chinnaiyan AM. Translocations in epithelial cancers. Biochim Biophys Acta 1796:201-15 (2009) doi:10.1016/j.bbcan.2009.04.005
Reddi HV et al. The paired box-8/peroxisome proliferator-activated receptor-gamma oncogene in thyroid tumorigenesis. Endocrinology 148:932-5 (2007) doi:10.1210/en.2006-0926
Medendorp K et al. The renal cell carcinoma-associated oncogenic fusion protein PRCCTFE3 provokes p21 WAF1/CIP1-mediated cell cycle delay. Exp Cell Res 315:2399-409 (2009) doi:10.1016/j.yexcr.2009.04.022
Kumar-Sinha C et al. Recurrent gene fusions in prostate cancer. Nat Rev Cancer 8:497-511 (2008) doi:10.1038/nrc2402
Yu J et al. An integrated network of androgen receptor, polycomb, and TMPRSS2-ERG gene fusions in prostate cancer progression. Cancer Cell 17:443-54 (2010) doi:10.1016/j.ccr.2010.03.018
Leshem O et al. TMPRSS2/ERG promotes epithelial to mesenchymal transition through the ZEB1/ZEB2 axis in a prostate cancer model. PLoS One 6:e21650 (2011) doi:10.1371/journal.pone.0021650
Cai C et al. ETV1 is a novel androgen receptor-regulated gene that mediates prostate cancer cell invasion. Mol Endocrinol 21:1835-46 (2007) doi:10.1210/me.2006-0480
Helgeson BE et al. Characterization of TMPRSS2:ETV5 and SLC45A3:ETV5 gene fusions in prostate cancer. Cancer Res 68:73-80 (2008) doi:10.1158/0008-5472.CAN-07-5352
Westermark UK et al. The MYCN oncogene and differentiation in neuroblastoma. Semin Cancer Biol 21:256-66 (2011) doi:10.1016/j.semcancer.2011.08.001
Bell E et al. MYCN oncoprotein targets and their therapeutic potential. Cancer Lett 293:144-57 (2010) doi:10.1016/j.canlet.2010.01.015
Slack A et al. The p53 regulatory gene MDM2 is a direct transcriptional target of MYCN in neuroblastoma. Proc Natl Acad Sci U S A 102:731-6 (2005) doi:10.1073/pnas.0405495102
Ochiai H et al. Bmi1 is a MYCN target gene that regulates tumorigenesis through repression of KIF1Bbeta and TSLC1 in neuroblastoma. Oncogene 29:2681-90 (2010) doi:10.1038/onc.2010.22
Chen L et al. p53 is a direct transcriptional target of MYCN in neuroblastoma. Cancer Res 70:1377-88 (2010) doi:10.1158/0008-5472.CAN-09-2598
Beierle EA et al. N-MYC regulates focal adhesion kinase expression in human neuroblastoma. J Biol Chem 282:12503-16 (2007) doi:10.1074/jbc.M701450200
Iraci N et al. A SP1/MIZ1/MYCN repression complex recruits HDAC1 at the TRKA and p75NTR promoters and affects neuroblastoma malignancy by inhibiting the cell response to NGF. Cancer Res 71:404-12 (2011) doi:10.1158/0008-5472.CAN-10-2627
Dreijerink KM et al. Mechanisms of disease: multiple endocrine neoplasia type 1-relation to chromatin modifications and transcription regulation. Nat Clin Pract Endocrinol Metab 2:562-70 (2006) doi:10.1038/ncpendmet0292
Wu X and Hua X. Menin, histone h3 methyltransferases, and regulation of cell proliferation: current knowledge and perspective. Curr Mol Med 8:805-15 (2008) doi:10.2174/156652408786733702
Sakurai A et al. Unusual clinical and pathological presentation of a neuroendocrine tumor in a patient with multiple endocrine neoplasia type 1. Endocr J 56:887-95 (2009) doi:10.1507/endocrj.K09E-126
Yang Y and Hua X. In search of tumor suppressing functions of menin. Mol Cell Endocrinol 265-266:34-41 (2007) doi:10.1016/j.mce.2006.12.032
Aman P. Fusion oncogenes in tumor development. Semin Cancer Biol 15:236-43 (2005) doi:10.1016/j.semcancer.2005.01.009
Fukuma M et al. Upregulation of Id2, an oncogenic helix-loop-helix protein, is mediated by the chimeric EWS/ets protein in Ewing sarcoma. Oncogene 22:1-9 (2003) doi:10.1038/sj.onc.1206055
Cironi L et al. IGF1 is a common target gene of Ewing's sarcoma fusion proteins in mesenchymal progenitor cells. PLoS One 3:e2634 (2008) doi:10.1371/journal.pone.0002634
Riggi N and Stamenkovic I. The Biology of Ewing sarcoma. Cancer Lett 254:1-10 (2007) doi:10.1016/j.canlet.2006.12.009
Jedlicka P. Ewing Sarcoma, an enigmatic malignancy of likely progenitor cell origin, driven by transcription factor oncogenic fusions. Int J Clin Exp Pathol 3:338-47 (2010)
Ordonez JL et al. Advances in Ewing's sarcoma research: where are we now and what lies ahead? Cancer Res 69:7140-50 (2009) doi:10.1158/0008-5472.CAN-08-4041
Jishage M et al. Identification of target genes for EWS/ATF-1 chimeric transcription factor. Oncogene 22:41-9 (2003) doi:10.1038/sj.onc.1206074
Gerald WL and Haber DA. The EWS-WT1 gene fusion in desmoplastic small round cell tumor. Semin Cancer Biol 15:197-205 (2005) doi:10.1016/j.semcancer.2005.01.005
Filion C et al. The EWSR1/NR4A3 fusion protein of extraskeletal myxoid chondrosarcoma activates the PPARG nuclear receptor gene. J Pathol 217:83-93 (2009) doi:10.1002/path.2445
Kim S et al. The hTAF II 68-TEC fusion protein functions as a strong transcriptional activator. Int J Cancer 122:2446-53 (2008) doi:10.1002/ijc.23379
Sjogren H et al. Fusion of the EWS-related gene TAF2N to TEC in extraskeletal myxoid chondrosarcoma. Cancer Res 59:5064-7 (1999)
Goransson M et al. Myxoid liposarcoma FUS-DDIT3 fusion oncogene induces C/EBP beta-mediated interleukin 6 expression. Int J Cancer 115:556-60 (2005) doi:10.1002/ijc.20893
Goransson M et al. The myxoid liposarcoma FUS-DDIT3 fusion oncoprotein deregulates NF-kappaB target genes by interaction with NFKBIZ. Oncogene 28:270-8 (2009) doi:10.1038/onc.2008.378
Willems SM et al. Kinome profiling of myxoid liposarcoma reveals NF-kappaB-pathway kinase activity and casein kinase II inhibition as a potential treatment option. Mol Cancer 9:257 (2010) doi:10.1186/1476-4598-9-257
Linardic CM. PAX3-FOXO1 fusion gene in rhabdomyosarcoma. Cancer Lett 270:10-8 (2008) doi:10.1016/j.canlet.2008.03.035
Barber TD et al. Identification of target genes regulated by PAX3 and PAX3-FKHR in embryogenesis and alveolar rhabdomyosarcoma. Genomics 79:278-84 (2002) doi:10.1006/geno.2002.6703
Ishida M et al. The SYT-SSX fusion protein down-regulates the cell proliferation regulator COM1 in t(x;18) synovial sarcoma. Mol Cell Biol 27:1348-55 (2007) doi:10.1128/MCB.00658-06
Jun HJ et al. Expression of MET in alveolar soft part sarcoma. Med Oncol 27:459-65 (2010) doi:10.1007/s12032-009-9234-8
Rivlin N et al. Mutations in the p53 Tumor Suppressor Gene: Important Milestones at the Various Steps of Tumorigenesis. Genes Cancer 2:466-74 (2011) doi:10.1177/1947601911408889
Suzuki K and Matsubara H. Recent advances in p53 research and cancer treatment. J Biomed Biotechnol 2011:978312 (2011) doi:10.1155/2011/978312
PubMed ids linked to this entry: 10350329, 10500199, 10537274, 10717473, 10784387, 11313274, 11340171, 11607818, 11863357, 12032780, 12130514, 12393465, 12511414, 12527902, 12527906, 12529654, 12670461, 14630078, 14701735, 14998494, 15024077, 15156184, 15160934, 15644444, 15688424, 15826834, 15826838, 15985538, 16169901, 16946003, 17024155, 17101797, 17222504, 17250957, 17327229, 17505060, 18172298, 18330902, 18457914, 18563191, 18648544, 18850010, 18855877, 19059936, 19075268, 19075677, 19133982, 19141473, 19233641, 19406209, 19422821, 19472090, 19564705, 19738075, 19855079, 20145147, 20153925, 20190806, 20478527, 20490326, 20863376, 20974671, 21123453, 21518926, 21747944, 21765642, 21779514, 21849159
